MNXR110917: acceptor:3,3',5'-triiodo-L-thyronine oxidoreductase (iodinating)

Reaction: 3,3',5'-triiodo-L-thyronine (MNXM1102093) + iodide (MNXM1371248) + Acceptor (MNXM8975) = Reduced acceptor (MNXM1102419) + L-thyroxine (MNXM726865)
Not balanced or not checked.
Compounds:
- 3,3',5'-triiodo-L-thyronine (MNXM1102093; chebi:57261), C15H12I3NO4, charge 0, SMILES [NH3+][C@@H](CC1=CC(I)=C(OC2=CC(I)=C(O)C(I)=C2)C=C1)C(=O)[O-]
- iodide (MNXM1371248; chebi:16382), I, charge -1, SMILES [I-]
- Acceptor (MNXM8975; keggC:C00028)
- Reduced acceptor (MNXM1102419; keggC:C00030)
- L-thyroxine (MNXM726865; chebi:58448), C15H11I4NO4, charge 0, SMILES [NH3+][C@@H](CC1=CC(I)=C(OC2=CC(I)=C(O)C(I)=C2)C(I)=C1)C(=O)[O-]
EC numbers: 1.21.99.3 (thyroxine 5-deiodinase)

The same reaction in each source database:
- KEGG R07230 (acceptor:3,3',5'-triiodo-L-thyronine oxidoreductase (iodinating)): 3,3',5'-Triiodo-L-thyronine + Iodide + Acceptor + H+ <=> Thyroxine + Reduced acceptor
